3-methyl-2-oxobutanoate hydroxymethyltransferase (ECM31, YBR176W, UniProt P38122); also called Extracellular matrix protein 31, Ketopantoate hydroxymethyltransferase

Organism: Saccharomyces cerevisiae S288C
EC: 2.1.2.11
General function: Involved in 3-methyl-2-oxobutanoate hydroxymethyltransferase activity
Specific function: 5,10-methylenetetrahydrofolate + 3-methyl-2- oxobutanoate + H(2)O = tetrahydrofolate + 2-dehydropantoate

Reactions:
Alpha-Ketoisovaleric acid + 5,10-Methylene-THF + water => Tetrahydrofolic acid + 2-Dehydropantoate
Alpha-Ketoisovaleric acid + water + 5,10-Methylene-THF => 2-Dehydropantoic acid + 5,6,7,8-Tetrahydrofolic acid

Pathways:
Pantothenate and CoA biosynthesis (PW002463); Pantothenate and CoA biosynthesis (ec00770)

Metabolites:
2-Dehydropantoic acid; Tetrahydrofolic acid; 5,10-Methylene-THF; Alpha-Ketoisovaleric acid; 5,6,7,8-Tetrahydrofolic acid; (6R)-5,10-methylenetetrahydrofolic acid; water; 2-Dehydropantoate

Gene Ontology:
Function: transferase activity, transferring one-carbon groups; methyltransferase activity; glycine hydroxymethyltransferase activity; hydroxymethyl-, formyl- and related transferase activity; 3-methyl-2-oxobutanoate hydroxymethyltransferase activity; catalytic activity; transferase activity
Process: cellular metabolic process; cofactor metabolic process; coenzyme metabolic process; coenzyme biosynthetic process; pantothenate biosynthetic process; metabolic process

References:
PMID 7813418, PMID 11154694, PMID 14562106